# interleukin 18
KEGG ortholog K05482
Symbol: IL18, IL1F4

Pathways
* Cytokine-cytokine receptor interaction (map04060)
* Viral protein interaction with cytokine and cytokine receptor (map04061)
* NOD-like receptor signaling pathway (map04621)
* Cytosolic DNA-sensing pathway (map04623)
* Pathogenic Escherichia coli infection (map05130)
* Shigellosis (map05131)
* Salmonella infection (map05132)
* Legionellosis (map05134)
* Yersinia infection (map05135)
* African trypanosomiasis (map05143)
* Malaria (map05144)
* Tuberculosis (map05152)
* Influenza A (map05164)
* Inflammatory bowel disease (map05321)
* Rheumatoid arthritis (map05323)
* Lipid and atherosclerosis (map05417)

Functional classification
* KEGG Orthology (KO) > Brite Hierarchies > Protein families: signaling and cellular processes > Cytokines and neuropeptides
* Cytokines and neuropeptides > Cytokines > Interleukins

Genes in model organisms
* Homo sapiens (human): IL18
* Mus musculus (house mouse): Il18
* Rattus norvegicus (rat): Il18

Cross-references
* GO: 0045515

References
* Ushio S et al. Cloning of the cDNA for human IFN-gamma-inducing factor, expression in Escherichia coli, and studies on the biologic activities of the protein. J Immunol 156:4274-9 (1996) PMID:8666798
* Gaggero A et al. A novel isoform of pro-interleukin-18 expressed in ovarian tumors is resistant to caspase-1 and -4 processing. Oncogene 23:7552-60 (2004) doi:10.1038/sj.onc.1208036
